Reaction catalysed:
- Limited hydrolysis of proteins of the neuroexocytosis apparatus, synaptobrevins, SNAP25 or syntaxin. No detected action on small molecule substrates
Cofactors recorded on its proteins: Zn(2+) (16)

Swiss-Prot proteins (16 in 11 organisms):
- Clostridium botulinum: botA (P0DPI0), botB (P10844), botE (Q00496), botF (P30996), botG (Q60393), CBB2_0680 (P0DPK1)
- Clostridium botulinum (strain Hall / ATCC 3502 / NCTC 13319 / Type A): botA (P0DPI1)
- Clostridium botulinum (strain Kyoto / Type A2): botA (Q45894)
- Clostridium botulinum (strain Langeland / NCTC 10281 / Type F): F (A7GBG3)
- Clostridium botulinum (strain Okra / Type B1): botB (B1INP5)
- Clostridium botulinum C phage (Clostridium botulinum C bacteriophage): P18640
- Clostridium botulinum D phage (Clostridium botulinum D bacteriophage): botD (P19321)
- Clostridium butyricum: P30995
- Enterococcus sp. (strain 3G1_DIV0629): A5816_002916 (A0A242DI27)
- Paraclostridium bifermentans (Clostridium bifermentans): pmp1 (A0A5P3XKQ1)
- Weissella oryzae (strain DSM 25784 / JCM 18191 / LMG 30913 / SG25): WOSG25_110680 (A0A069CUU9)

This is EC 3.4.24.69, bontoxilysin.
Other names: botulinum neurotoxin
Class: Hydrolases (EC 3.-.-.-) > Acting on peptide bonds (peptidases) (EC 3.4.-.-) > Metalloendopeptidases (EC 3.4.24.-)
Comments:
- Belongs to peptidase family M27.
